# Ferrous iron transport protein B (feoB, b3409, UniProt P33650)

Organism: Escherichia coli K-12 MG1655
Location: Cell inner membrane; Multi-pass membrane protein
General function: Involved in GTP binding
Specific function: GTP-driven Fe(2+) uptake system

## Metabolites
Adenosine triphosphate; ADP; Hydrogen ion; Iron; Phosphate; Water

## Gene Ontology
Component: cell part; integral to membrane; intrinsic to membrane; membrane part
Function: binding; cation transmembrane transporter activity; di-, tri-valent inorganic cation transmembrane transporter activity; ferrous iron transmembrane transporter activity; GTP binding; guanyl nucleotide binding; guanyl ribonucleotide binding; inorganic cation transmembrane transporter activity; ion transmembrane transporter activity; iron ion transmembrane transporter activity; nucleoside binding; nucleotide binding; purine nucleotide binding; substrate-specific transmembrane transporter activity; transmembrane transporter activity; transporter activity
Process: cation transport; establishment of localization; ferrous iron transport; ion transport; iron ion transport; metal ion transport; transition metal ion transport; transport

## References
PMID 9278503, PMID 15919996, PMID 16738553, PMID 8407793, PMID 12664169, PMID 12446835